Trans-4-coumarate biosynthesis in Catharanthus roseus (Madagascar periwinkle) (Vinca rosea)

Class: Phenylpropanoid metabolism

Sub-pathway: trans-4-coumarate from trans-cinnamate
Step 1 of 1: Trans-cinnamate 4-monooxygenase, gene CYP73A4, UniProt P48522, EC 1.14.14.91
  (E)-cinnamate + reduced [NADPH--hemoprotein reductase] + O2 = (E)-4-coumarate + oxidized [NADPH--hemoprotein reductase] + H2O + H(+) [RHEA:10608]
  Cofactors: heme
  Location: Membrane; Single-pass membrane protein
  Function: Catalyzes the first oxidative step of the phenylpropanoid pathway in higher plants by transforming trans-cinnamate into p-coumarate (By similarity). The compounds formed by this pathway are essential components for lignification, pollination, and defense against ultraviolet light, predators and pathogens (By similarity).
  Evidence for the pathway: curator inference
